One subsystem of yeast-GEM, a genome-scale metabolic model of Saccharomyces cerevisiae S288C, version 9.1.1: 12 reactions and 3 genes.

reaction | equation | compartment | EC | gene rule | PMID
Methionine aminopeptidase 2 (MAP 2) (MetAP 2) (EC 3.4.11.18) (Peptidase M) | H2O + Met-Ala <-> L-methionine + L-alanine | vacuole | 3.4.11.18 | MAP2 [YBL091C] or MAP1 [YLR244C] | -
Vacuolar aminopeptidase 1 (EC 3.4.11.22) (Aminopeptidase yscI) (Leucine aminopeptidase IV) (LAPIV) (Lysosomal aminopeptidase III) (Polypeptidase) (Vacuolar aminopeptidase I) | H2O + Ala-Gly <-> L-alanine + L-glycine | vacuole | 3.4.11.22 | APE1 [YKL103C] | -
Vacuolar aminopeptidase 1 (EC 3.4.11.22) (Aminopeptidase yscI) (Leucine aminopeptidase IV) (LAPIV) (Lysosomal aminopeptidase III) (Polypeptidase) (Vacuolar aminopeptidase I) | H2O + Ala-Leu <-> L-leucine + L-alanine | vacuole | 3.4.11.22 | APE1 [YKL103C] | -
dipeptidase | H2O + Gly-Met -> L-methionine + L-glycine | vacuole | 3.4.13.18 | - | -
dipeptidase | H2O + Ala-Asp -> L-aspartate + L-alanine | vacuole | 3.4.13.18 | - | -
L-alanyl-gamma-L-glutamate peptidase | H2O + Ala-Glu -> L-glutamate + L-alanine | vacuole | 3.4.13.18 | - | -
cytosol nonspecific dipeptidase | H2O + Ala-Gln -> L-glutamine + L-alanine | vacuole | 3.4.13.18 | - | -
Cytosol non-specific dipeptidase | H2O + Ala-His -> L-histidine + L-alanine | vacuole | 3.4.13.18 | - | -
Cytosol non-specific dipeptidase | H2O + Ala-Thr -> L-alanine + L-threonine | vacuole | 3.4.13.18 | - | -
Cytosol non-specific dipeptidase | H2O + Gly-Asn -> L-asparagine + L-glycine | vacuole | 3.4.13.18 | - | -
Cytosol non-specific dipeptidase | H2O + Gly-Gln -> L-glutamine + L-glycine | vacuole | 3.4.13.18 | - | -
cytosol nonspecific dipeptidase | H2O + Gly-Glu -> L-glutamate + L-glycine | vacuole | 3.4.13.18 | - | -

Subsystem: Dipeptidases